Gcnt1 (MGI:MGI:95676)
GO-CAM causal activity model. Organism: Mus musculus.

Annotated activities:
- Gcnt1 acts causally upstream of or within kidney morphogenesis [PMID 19349303]
- Gcnt1 acts causally upstream of or within tissue morphogenesis [PMID 19349303]